interferon
Organism: Homo sapiens
Source: HGNC, functional category of intercellular communication
Parent category: receptor

Members (5):
1. IFNAR1, IFNAR2, IFNGR1, IFNGR2, IFNLR1